Pathway figure: Glucose metabolism and NRF2 coordinate the antioxidant response in melanoma resistant to MAPK inhibitors
Paper: Glucose metabolism and NRF2 coordinate the antioxidant response in melanoma resistant to MAPK inhibitors. Raeeka Khamari, et al. Cell Death Dis. 2018 Mar;9(3):325. PMC5832419, F5
Text mining of the figure suggests these Homo sapiens genes: PC, GPX3, TKT, GPX1, GCLM

Caption: Gene overexpressed in A375RIV1 compared to A375-v are visualized in boxes (see Fig. for results). Glucose-related metabolites that have been measured with higher concentration in A375RIV1 compared to A375-v are indicated in red and measured with lower concentrations are indicated in blue (see Fig. for results)
